Relations of Homo sapiens INPP5D in Recon X, through Pathway Commons
These relations were computed from reaction records, so a cited paper may support only one of the underlying steps.

INPP5D catalyses a step that follows the step catalysed by HCST [PMID 2174051, 7624799, 7713498, 8246984, 9113989, 10358929 and 2 more]; ITPKA [PMID 1654894, 1718960, 2906139, 7721860, 7761412, 8006039 and 17 more]; ITPKC [PMID 1654894, 1718960, 2906139, 7721860, 7761412, 8006039 and 16 more]; PIK3CA [PMID 1374684, 1381348, 1652056, 2174051, 2466336, 2833705 and 171 more]; PIK3CB [PMID 1374684, 1381348, 1652056, 2174051, 2466336, 2833705 and 171 more]; PIK3CD [PMID 1372019, 1374684, 1381348, 2174051, 2466336, 2833705 and 135 more]; PIK3CG [PMID 1374684, 1381348, 1652056, 2174051, 2466336, 2833705 and 169 more]; PIK3R1 [PMID 1372019, 1374684, 1381348, 1652056, 2174051, 2466336 and 176 more]; PIK3R2 [PMID 1374684, 1381348, 2174051, 2466336, 2833705, 7543144 and 130 more]; PIK3R3 [PMID 1374684, 1381348, 2174051, 2466336, 2833705, 7543144 and 132 more]; PIK3R5 [PMID 1374684, 1381348, 2174051, 2466336, 2833705, 7543144 and 130 more]; PLCB3 [PMID 1644792, 2167438, 2906139, 7607669, 7612006, 7633416 and 27 more]; PLCB4 [PMID 1644792, 2167438, 2906139, 7607669, 7612006, 7633416 and 27 more]; PLCD1 [PMID 1644792, 2167438, 2906139, 7607669, 7612006, 7633416 and 27 more]; PLCD3 [PMID 1644792, 2167438, 2906139, 7607669, 7612006, 7633416 and 27 more]; PLCD4 [PMID 1644792, 2167438, 2906139, 7607669, 7612006, 7633416 and 27 more]; PLCE1 [PMID 1644792, 2167438, 2906139, 7607669, 7612006, 7633416 and 27 more]; PLCG1 [PMID 1644792, 2167438, 2906139, 7607669, 7612006, 7633416 and 27 more]; PLCG2 [PMID 1374684, 1381348, 1644792, 2167438, 2466336, 2833705 and 156 more]; PLCH1 [PMID 1644792, 2167438, 2906139, 7607669, 7612006, 7633416 and 27 more]; PLCH2 [PMID 1644792, 2167438, 2906139, 7607669, 7612006, 7633416 and 27 more]; PLCL1 [PMID 1644792, 2167438, 2906139, 7607669, 7612006, 7633416 and 27 more]; PLCXD2 [PMID 1644792, 2167438, 2906139, 7607669, 7612006, 7633416 and 27 more]; PLCZ1 [PMID 1644792, 2167438, 2906139, 7607669, 7612006, 7633416 and 27 more].
INPP5D catalyses a step that precedes the step catalysed by INPP1 [PMID 1718960, 2906139, 7721860, 7761412, 8006039, 8013665 and 14 more].
INPP5D controls consumption of 1-phosphatidyl-1D-myo-inositol 3,4,5-trisphosphate(7-) [PMID 8723348, 8769125, 9660833, 10194451, 10358929, 10593988 and 6 more]; 1D-myo-inositol 1,3,4,5-tetrakisphosphate(8-) [PMID 1718960, 2906139, 7721860, 7761412, 8006039, 8013665 and 13 more]; 1D-myo-inositol 1,4,5-trisphosphate(6-) [PMID 2906139, 7721860, 8006039, 8013665, 8530088, 8769125 and 5 more].
INPP5D controls production of 1-phosphatidyl-1D-myo-inositol 3,4-bisphosphate(5-) [PMID 10358929]; 1D-myo-inositol 1,3,4-trisphosphate(6-) [PMID 1718960, 2906139, 7721860, 7761412, 8006039, 8013665 and 13 more]; 1D-myo-inositol 1,4-bisphosphate(4-) [PMID 2906139, 7721860, 8006039, 8013665, 8530088, 8769125 and 5 more].